Category: Kidney cortex
Organism: Homo sapiens
Source: UniProt tissue, tissue

Members (10):
- ADD2, AMN, BAMBI, CUBN, NOX4, SLC17A1, SLC4A5, SLC4A8, TINAG, TLN1